MNXR153574: N Formyl L kynurenine amidohydrolase

Reaction: H(+) + formate + L-kynurenine = N-formylkynurenine + H2O
Mass and charge balanced.
Compounds:
- H(+) (MNXM1; mnx:PROTON), H, charge 1, SMILES [H+]
- formate (MNXM39; chebi:15740), CHO2, charge -1, SMILES [H]C(=O)[O-]
- L-kynurenine (MNXM733142; chebi:57959), C10H12N2O3, charge 0, SMILES NC1=CC=CC=C1C(=O)C[C@H]([NH3+])C(=O)[O-]
- N-formylkynurenine (MNXM727852; chebi:18377), C11H12N2O4, charge 0, SMILES NC(CC(=O)C1=CC=CC=C1NC=O)C(=O)O
- H2O (WATER; mnx:WATER), H2O, charge 0, SMILES [H]O[H]
EC numbers: 3.5.1.9 (arylformamidase)

The same reaction in each source database:
- BiGG FKYNH (N Formyl L kynurenine amidohydrolase): Formate + H+ + L Kynurenine C10H12N2O3 = H2O H2O + L Formylkynurenine C11H12N2O4
